Pathway figure: Various subnetworks of signaling molecules that regulate Golgi structure
Paper: RNAi screening reveals a large signaling network controlling the Golgi apparatus in human cells. Joanne Chia, et al. Mol Syst Biol. 2012;8:629-629. PMC3542528, F5
Text mining of the figure suggests these Homo sapiens genes: DGKZ, PIP5K1A, PIK3CA, PTEN, CLINT1, KIF1A, ASAP1, OSBP, ASAP2, ASAP3, COPA, ARFGAP1, MYO6, MYO1C, BUB1, PAK1, RAB6A, MAPRE1, CLASP1, ROCK1, CFL1, LIMK2, GORASP1, PDGFRA, FGFR2, TGFBR1, TRAF2, CASP3, MAP4K2, STK4, TAOK2, RAF1, MAP2K7, DUSP2, DUSP6, MECOM, NLK, DUSP22, DUSP8, PPP3R1, MKNK2, MKNK1

Caption: Various subnetworks of signaling molecules that regulate Golgi structure. (A) Phosphatidylinositol (PI) network regulators identified in the screen. Depletion of either PIK4CA or PIK4CB resulted in a highly diffuse and fragmented Golgi. PIP4 is possibly converted into PI4,5P by PIP5K1A as indicated by fragmentation of the Golgi upon knockdown. Depletion of PTEN, the phosphatase for PI3,4,5P, exhibited a condensed Golgi phenotype. Diacylglycerol (DAG), a downstream product of PI4,5P is converted into phosphatidic acid (PA) by DGKZ whose knockdown resulted in a fragmented Golgi. Different PI species can recruit various membrane trafficking effectors (green nodes). (B) Regulators of the actomyosin machinery also regulate Golgi organization. ROCK1 depletion resulted in a compact Golgi while PAK1 depletion resulted in a fragmented Golgi. (C) Link between cell-cycle kinases and trans Golgi-plasma membrane trafficking. Knockdown of mitotic checkpoint kinase BUB1 and cell-cycle control kinase CDC2 resulted in a specifically trans diffuse Golgi. (D) Multiple players from different tiers of the MAP kinase signaling pathway appear as hits in our screen and the screen by , highlighting the importance of MAP kinases in the regulation of the secretory system. Tiers of the MAP kinase pathway are indicated on the left and the four main MAP kinase pathways are indicated at the top. Dark green nodes and light green nodes represent phosphorylated Golgi proteins and Golgi proteins, respectively. Orange nodes represent hit genes from . Grey nodes represent non-hit genes in both screens. Red arrows indicate phosphorylation. Black arrows indicate non-phosphorylation based activation. Dashed lines indicate recruitment. Purple lines indicate confirmed protein–protein interaction curated in HPRD database. Black lines indicate protein–protein interaction based on the STRING database.
